ZDB-PUB-190712-9
Organism: Danio rerio
Type: Gene Ontology causal activity model
Gene products: dcaf1

Activities:
1. activity of dcaf1 [mutant phenotype: PMID 31291647]
   is causally upstream of or within negative regulation of endodermal cell differentiation [mutant phenotype: PMID 31291647]
2. activity of dcaf1 [mutant phenotype: PMID 31291647]
   is causally upstream of or within negative regulation of mesoderm development [mutant phenotype: PMID 31291647]